EC 1.1.1.267: 1-deoxy-D-xylulose-5-phosphate reductoisomerase

Other names: 1-deoxyxylulose-5-phosphate reductoisomerase; DXP-reductoisomerase
Class: Oxidoreductases (EC 1.-.-.-) > Acting on the CH-OH group of donors (EC 1.1.-.-) > With NAD(+) or NADP(+) as acceptor (EC 1.1.1.-)
Reaction catalysed:
- 2-C-methyl-D-erythritol 4-phosphate + NADP(+) = 1-deoxy-D-xylulose 5-phosphate + NADPH + H(+)
Rhea reactions: 2-C-methyl-D-erythritol 4-phosphate + NADP(+) = 1-deoxy-D-xylulose 5-phosphate + NADPH + H(+) (RHEA:13717)
Comments:
- The enzyme from several eubacteria, including Escherichia coli, forms part of an alternative nonmevalonate pathway for terpenoid biosynthesis.
- The mechanism has been shown to be a retroaldol/aldol reaction.
Cofactors recorded on its proteins: Mg(2+) (447), Mn(2+) (447), Co(2+) (2)
Pathways recorded on its proteins:
- Isoprenoid biosynthesis; isopentenyl diphosphate biosynthesis via DXP pathway; isopentenyl diphosphate from 1-deoxy-D-xylulose 5-phosphate (447)

Swiss-Prot proteins (447 in 443 organisms):
- Acaryochloris marina (strain MBIC 11017): dxr (B0CD21)
- Acetivibrio thermocellus (strain ATCC 27405 / DSM 1237 / JCM 9322 / NBRC 103400 / NCIMB 10682 / NRRL B-4536 / VPI 7372) (Clostridium thermocellum): dxr (A3DE52)
- Acidithiobacillus ferrooxidans (strain ATCC 23270 / DSM 14882 / CIP 104768 / NCIMB 8455) (Ferrobacillus ferrooxidans (strain ATCC 23270)): dxr (B7J9P7)
- Acidithiobacillus ferrooxidans (strain ATCC 53993 / BNL-5-31) (Leptospirillum ferrooxidans (ATCC 53993)): dxr (B5EQQ4)
- Acinetobacter baumannii (strain AB0057): dxr (B7I9U9)
- Acinetobacter baumannii (strain AB307-0294): dxr (B7H1U5)
- Acinetobacter baumannii (strain ACICU): dxr (B2I325)
- Acinetobacter baumannii (strain ATCC 17978 / DSM 105126 / CIP 53.77 / LMG 1025 / NCDC KC755 / 5377): dxr (A3M654)
- Acinetobacter baumannii (strain AYE): dxr (B0V6F3)
- Acinetobacter baumannii (strain SDF): dxr (B0VMU8)
- Acinetobacter baylyi (strain ATCC 33305 / BD413 / ADP1): dxr (Q6FCG9)
- Actinobacillus pleuropneumoniae serotype 3 (strain JL03): dxr (B0BTR0)
- Actinobacillus pleuropneumoniae serotype 5b (strain L20): dxr (A3MZC4)
- Aeromonas hydrophila subsp. hydrophila (strain ATCC 7966 / DSM 30187 / BCRC 13018 / CCUG 14551 / JCM 1027 / KCTC 2358 / NCIMB 9240 / NCTC 8049): dxr (A0KHG9)
- Aeromonas salmonicida (strain A449): dxr (A4SQH6)
- Afipia carboxidovorans (strain ATCC 49405 / DSM 1227 / KCTC 32145 / OM5) (Oligotropha carboxidovorans): dxr (B6JH72)
- Agathobacter rectalis (strain ATCC 33656 / DSM 3377 / JCM 17463 / KCTC 5835 / VPI 0990) (Eubacterium rectale): dxr (C4ZA70)
- Agrobacterium fabrum (strain C58 / ATCC 33970) (Agrobacterium tumefaciens (strain C58)): dxr (Q8UC86)
- Aliivibrio fischeri (strain ATCC 700601 / ES114) (Vibrio fischeri): dxr (Q5E3E5)
- Aliivibrio fischeri (strain MJ11) (Vibrio fischeri): dxr (B5F9X0)
- Aliivibrio salmonicida (strain LFI1238) (Vibrio salmonicida (strain LFI1238)): dxr (B6EK51)
- Alkaliphilus oremlandii (strain OhILAs) (Clostridium oremlandii (strain OhILAs)): dxr (A8MHH5)
- Anaeromyxobacter dehalogenans (strain ATCC BAA-258 / DSM 21875 / 2CP-1): dxr (B8J6S7)
- Anaeromyxobacter sp. (strain K): dxr (B4UD63)
- Anaplasma marginale (strain Florida): dxr (B9KIT5)
- Anaplasma marginale (strain St. Maries): dxr (Q5PAI9)
- Anaplasma phagocytophilum (strain HZ): dxr (Q2GKQ8)
- Aquifex aeolicus (strain VF5): dxr (O66722)
- Arabidopsis thaliana (Mouse-ear cress): DXR (Q9XFS9)
- Aromatoleum aromaticum (strain DSM 19018 / LMG 30748 / EbN1) (Azoarcus sp. (strain EbN1)): dxr (Q5NZG9)
- Arthrobacter sp. (strain FB24): dxr (A0JUS3)
- Bacillus anthracis: dxr1 (Q81N10), dxr2 (Q81WL4)
- Bacillus cereus (strain 03BB102): dxr (C1EP45)
- Bacillus cereus (strain AH187): dxr (B7HLF4)
- Bacillus cereus (strain ATCC 10987 / NRS 248): dxr (Q732P8)
- Bacillus cereus (strain ATCC 14579 / DSM 31 / CCUG 7414 / JCM 2152 / NBRC 15305 / NCIMB 9373 / NCTC 2599 / NRRL B-3711): dxr1 (Q81B49), dxr2 (Q819Y3)
- Bacillus cereus (strain Q1): dxr (B9IVB0)
- Bacillus cereus (strain ZK / E33L): dxr1 (Q638M6), dxr2 (Q636K5)
- Bacillus licheniformis (strain ATCC 14580 / DSM 13 / JCM 2505 / CCUG 7422 / NBRC 12200 / NCIMB 9375 / NCTC 10341 / NRRL NRS-1264 / Gibson 46): dxr (Q65JJ3)
- Bacillus pumilus (strain SAFR-032): dxr (A8FDB9)
- Bacillus subtilis (strain 168): dxr (O31753)
- Bacillus thuringiensis subsp. konkukian (strain 97-27): dxr1 (Q6HG59), dxr2 (Q6HEZ4)
- Bacillus velezensis (strain DSM 23117 / BGSC 10A6 / LMG 26770 / FZB42) (Bacillus amyloliquefaciens subsp. plantarum): dxr (A7Z4S6)
- Bacteroides fragilis (strain ATCC 25285 / DSM 2151 / CCUG 4856 / JCM 11019 / LMG 10263 / NCTC 9343 / Onslow / VPI 2553 / EN-2): dxr (Q5L9P6)
- Bacteroides fragilis (strain YCH46): dxr (Q64PY9)
- Bacteroides thetaiotaomicron (strain ATCC 29148 / DSM 2079 / JCM 5827 / CCUG 10774 / NCTC 10582 / VPI-5482 / E50): dxr (Q8A684)
- Baumannia cicadellinicola subsp. Homalodisca coagulata: dxr (Q1LSV3)
- Beutenbergia cavernae (strain ATCC BAA-8 / DSM 12333 / CCUG 43141 / JCM 11478 / NBRC 16432 / NCIMB 13614 / HKI 0122): dxr (C5BWT4)
- Bifidobacterium longum (strain DJO10A): dxr (B3DQ62)
- Bifidobacterium longum (strain NCC 2705): dxr (Q8G7Y7)
- Bifidobacterium longum subsp. infantis (strain ATCC 15697 / DSM 20088 / JCM 1222 / NCTC 11817 / S12): dxr (B7GQ02)
- Blochmanniella floridana: dxr (Q7VRE2)
- Blochmanniella pennsylvanica (strain BPEN): dxr (Q493C8)
- Bordetella avium (strain 197N): dxr (Q2L155)
- Bordetella bronchiseptica (strain ATCC BAA-588 / NCTC 13252 / RB50) (Alcaligenes bronchisepticus): dxr (Q7WJ88)
- Bordetella parapertussis (strain 12822 / ATCC BAA-587 / NCTC 13253): dxr (Q7WA54)
- Bordetella pertussis (strain Tohama I / ATCC BAA-589 / NCTC 13251): dxr (Q7VYC4)
- Bordetella petrii (strain ATCC BAA-461 / DSM 12804 / CCUG 43448 / CIP 107267 / Se-1111R): dxr (A9INU2)
- Bradyrhizobium diazoefficiens (strain JCM 10833 / BCRC 13528 / IAM 13628 / NBRC 14792 / USDA 110): dxr (Q89KP9)
- Bradyrhizobium sp. (strain BTAi1 / ATCC BAA-1182): dxr (A5EK49)
- Bradyrhizobium sp. (strain ORS 278): dxr (A4YVG0)
- Brevibacillus brevis (strain 47 / JCM 6285 / NBRC 100599): dxr (C0ZF60)
- Buchnera aphidicola subsp. Acyrthosiphon pisum (strain 5A): dxr (B8D932)
- Buchnera aphidicola subsp. Acyrthosiphon pisum (strain APS) (Acyrthosiphon pisum symbiotic bacterium): dxr (P57329)
- Buchnera aphidicola subsp. Acyrthosiphon pisum (strain Tuc7): dxr (B8D7D6)
- Buchnera aphidicola subsp. Schizaphis graminum (strain Sg): dxr (Q8K9S7)
- Burkholderia ambifaria (strain ATCC BAA-244 / DSM 16087 / CCUG 44356 / LMG 19182 / AMMD) (Burkholderia cepacia (strain AMMD)): dxr (Q0BE21)
- Burkholderia ambifaria (strain MC40-6): dxr (B1YS68)
- Burkholderia cenocepacia (strain ATCC BAA-245 / DSM 16553 / LMG 16656 / NCTC 13227 / J2315 / CF5610) (Burkholderia cepacia (strain J2315)): dxr (B4ECM5)
- Burkholderia cenocepacia (strain HI2424): dxr (A0K8D7)
- Burkholderia lata (strain ATCC 17760 / DSM 23089 / LMG 22485 / NCIMB 9086 / R18194 / 383): dxr (Q39F49)
- Burkholderia mallei (strain ATCC 23344): dxr (Q62JD0)
- Burkholderia mallei (strain NCTC 10229): dxr (A2SB78)
- Burkholderia mallei (strain NCTC 10247): dxr (A3MKT7)
- Burkholderia mallei (strain SAVP1): dxr (A1V563)
- Burkholderia multivorans (strain ATCC 17616 / 249): dxr (A9AIM0)
- Burkholderia orbicola (strain AU 1054): dxr (Q1BHH6)
- Burkholderia orbicola (strain MC0-3): dxr (B1JUE4)
- Burkholderia pseudomallei (strain 1106a): dxr (A3NWM5)
- Burkholderia pseudomallei (strain 1710b): dxr (Q3JR34)
- Burkholderia pseudomallei (strain 668): dxr (A3NAU2)
- Burkholderia pseudomallei (strain K96243): dxr (Q63T18)
- Burkholderia thailandensis (strain ATCC 700388 / DSM 13276 / CCUG 48851 / CIP 106301 / E264): dxr (Q2SWZ2)
- Burkholderia vietnamiensis (strain G4 / LMG 22486) (Burkholderia cepacia (strain R1808)): dxr (A4JF69)
- Caldanaerobacter subterraneus subsp. tengcongensis (strain DSM 15242 / JCM 11007 / NBRC 100824 / MB4) (Thermoanaerobacter tengcongensis): dxr (Q8RA28)
- Campylobacter curvus (strain 525.92): dxr (A7H0K4)
- Campylobacter fetus subsp. fetus (strain 82-40): dxr (A0RMI1)
- Campylobacter hominis (strain ATCC BAA-381 / DSM 21671 / CCUG 45161 / LMG 19568 / NCTC 13146 / CH001A): dxr (A7HZP3)
- Campylobacter jejuni (strain RM1221): dxr (Q5HT65)
- Campylobacter jejuni subsp. doylei (strain ATCC BAA-1458 / RM4099 / 269.97): dxr (A7H243)
- Campylobacter jejuni subsp. jejuni serotype O:2 (strain ATCC 700819 / NCTC 11168): dxr (Q9PMV3)
- Campylobacter jejuni subsp. jejuni serotype O:23/36 (strain 81-176): dxr (A1W0W2)
- Campylobacter jejuni subsp. jejuni serotype O:6 (strain 81116 / NCTC 11828): dxr (A8FN24)
- Campylobacter lari (strain RM2100 / D67 / ATCC BAA-1060): dxr (B9KE50)
- Cannabis sativa (Hemp) (Marijuana): DXR (A0A7J6G7L9)
- Carboxydothermus hydrogenoformans (strain ATCC BAA-161 / DSM 6008 / Z-2901): dxr (Q3AB86)
- Caulobacter vibrioides (strain ATCC 19089 / CIP 103742 / CB 15) (Caulobacter crescentus): dxr (Q9A709)
- Caulobacter vibrioides (strain NA1000 / CB15N) (Caulobacter crescentus): dxr (B8GWR7)
- Cellvibrio japonicus (strain Ueda107) (Pseudomonas fluorescens subsp. cellulosa): dxr (B3PBQ4)
- Cereibacter sphaeroides (strain ATCC 17023 / DSM 158 / JCM 6121 / CCUG 31486 / LMG 2827 / NBRC 12203 / NCIMB 8253 / ATH 2.4.1.) (Rhodobacter sphaeroides): dxr (Q3J2X1)
- Cereibacter sphaeroides (strain ATCC 17025 / ATH 2.4.3) (Rhodobacter sphaeroides): dxr (A4WUH5)
- Cereibacter sphaeroides (strain ATCC 17029 / ATH 2.4.9) (Rhodobacter sphaeroides): dxr (A3PJG0)
- Cereibacter sphaeroides (strain KD131 / KCTC 12085) (Rhodobacter sphaeroides): dxr (B9KRU3)
- Chlamydia abortus (strain DSM 27085 / S26/3) (Chlamydophila abortus): dxr (Q5L651)
- Chlamydia caviae (strain ATCC VR-813 / DSM 19441 / 03DC25 / GPIC) (Chlamydophila caviae): dxr (Q823G9)
- Chlamydia felis (strain Fe/C-56) (Chlamydophila felis): dxr (Q254F0)
- Chlamydia muridarum (strain MoPn / Nigg): dxr (Q9PKW8)
- Chlamydia pneumoniae (Chlamydophila pneumoniae): dxr (Q9Z8J8)
- Chlamydia trachomatis serovar A (strain ATCC VR-571B / DSM 19440 / HAR-13): dxr (Q3KMV0)
- Chlamydia trachomatis serovar D (strain ATCC VR-885 / DSM 19411 / UW-3/Cx): dxr (O84074)
- Chlamydia trachomatis serovar L2 (strain ATCC VR-902B / DSM 19102 / 434/Bu): dxr (B0B9H9)
- Chlamydia trachomatis serovar L2b (strain UCH-1/proctitis): dxr (B0BB58)
- Chlorobaculum tepidum (strain ATCC 49652 / DSM 12025 / NBRC 103806 / TLS) (Chlorobium tepidum): dxr (Q8KG43)
- Chlorobium chlorochromatii (strain CaD3): dxr (Q3AUE4)
- Chlorobium limicola (strain DSM 245 / NBRC 103803 / 6330): dxr (B3EE57)
- Chlorobium luteolum (strain DSM 273 / BCRC 81028 / 2530) (Pelodictyon luteolum): dxr (Q3B6R4)
- Chlorobium phaeobacteroides (strain BS1): dxr (B3EK13)
- Chlorobium phaeobacteroides (strain DSM 266 / SMG 266 / 2430): dxr (A1BJT7)
- Chlorobium phaeovibrioides (strain DSM 265 / 1930) (Prosthecochloris vibrioformis (strain DSM 265)): dxr (A4SCF3)
- Chloroherpeton thalassium (strain ATCC 35110 / GB-78): dxr (B3QXY0)
- Chromobacterium violaceum (strain ATCC 12472 / DSM 30191 / JCM 1249 / CCUG 213 / NBRC 12614 / NCIMB 9131 / NCTC 9757 / MK): dxr (Q7NVY8)
- Citrifermentans bemidjiense (strain ATCC BAA-1014 / DSM 16622 / JCM 12645 / Bem) (Geobacter bemidjiensis): dxr (B5EHV5)
- Clostridioides difficile (strain 630) (Peptoclostridium difficile): dxr (Q185R8)
- Clostridium acetobutylicum (strain ATCC 824 / DSM 792 / JCM 1419 / IAM 19013 / LMG 5710 / NBRC 13948 / NRRL B-527 / VKM B-1787 / 2291 / W): dxr (Q97I58)
- Clostridium beijerinckii (strain ATCC 51743 / NCIMB 8052) (Clostridium acetobutylicum): dxr (A6LSP7)
- Clostridium botulinum (strain 657 / Type Ba4): dxr (C3L0C4)
- Clostridium botulinum (strain ATCC 19397 / Type A): dxr (A7FW01)
- Clostridium botulinum (strain Alaska E43 / Type E3): dxr (B2V4G1)
- Clostridium botulinum (strain Eklund 17B / Type B): dxr (B2TJ47)
- Clostridium botulinum (strain Hall / ATCC 3502 / NCTC 13319 / Type A): dxr (A5I4K2)
- Clostridium botulinum (strain Kyoto / Type A2): dxr (C1FS67)
- Clostridium botulinum (strain Langeland / NCTC 10281 / Type F): dxr (A7GG14)
- Clostridium botulinum (strain Loch Maree / Type A3): dxr (B1KWL5)
- Clostridium botulinum (strain Okra / Type B1): dxr (B1II57)
- Clostridium kluyveri (strain ATCC 8527 / DSM 555 / NBRC 12016 / NCIMB 10680 / K1): dxr (A5N834)
- Clostridium kluyveri (strain NBRC 12016): dxr (B9E1J4)
- Clostridium novyi (strain NT): dxr (A0Q0R4)
- Clostridium perfringens (strain 13 / Type A): dxr (Q8XJR1)
- Clostridium perfringens (strain ATCC 13124 / DSM 756 / JCM 1290 / NCIMB 6125 / NCTC 8237 / Type A): dxr (Q0TPQ9)
- Clostridium perfringens (strain SM101 / Type A): dxr (Q0SSC6)
- Clostridium tetani (strain Massachusetts / E88): dxr (Q895K5)
- Colwellia psychrerythraea (strain 34H / ATCC BAA-681) (Vibrio psychroerythus): dxr (Q485G4)
- Corynebacterium diphtheriae (strain ATCC 700971 / NCTC 13129 / Biotype gravis): dxr (Q6NGL1)
- Corynebacterium efficiens (strain DSM 44549 / YS-314 / AJ 12310 / JCM 11189 / NBRC 100395): dxr (Q8FP80)
- Corynebacterium glutamicum (strain ATCC 13032 / DSM 20300 / JCM 1318 / BCRC 11384 / CCUG 27702 / LMG 3730 / NBRC 12168 / NCIMB 10025 / NRRL B-2784 / 534): dxr (Q8NP10)
- Corynebacterium glutamicum (strain R): dxr (A4QF22)
- Corynebacterium jeikeium (strain K411): dxr (Q4JV26)
- Crocosphaera subtropica (strain ATCC 51142 / BH68) (Cyanothece sp. (strain ATCC 51142)): dxr (B1WNP5)
- Cupriavidus metallidurans (strain ATCC 43123 / DSM 2839 / NBRC 102507 / CH34) (Ralstonia metallidurans): dxr (Q1LNF2)
- Cupriavidus necator (strain ATCC 17699 / DSM 428 / KCTC 22496 / NCIMB 10442 / H16 / Stanier 337) (Ralstonia eutropha): dxr (Q0KA22)
- Cupriavidus pinatubonensis (strain JMP 134 / LMG 1197) (Cupriavidus necator (strain JMP 134)): dxr (Q470E3)
- Cupriavidus taiwanensis (strain DSM 17343 / BCRC 17206 / CCUG 44338 / CIP 107171 / LMG 19424 / R1) (Ralstonia taiwanensis (strain LMG 19424)): dxr (B3R2B1)
- Cutibacterium acnes (strain DSM 16379 / KPA171202) (Propionibacterium acnes): dxr (Q6A7K8)
- Cyanothece sp. (strain PCC 7425 / ATCC 29141): dxr (B8HVK1)
- Dechloromonas aromatica (strain RCB): dxr (Q47F86)
- Deinococcus radiodurans (strain ATCC 13939 / DSM 20539 / JCM 16871 / CCUG 27074 / LMG 4051 / NBRC 15346 / NCIMB 9279 / VKM B-1422 / R1): dxr (Q9RU84)
- Desulfitobacterium hafniense (strain DSM 10664 / DCB-2): dxr (B8FR31)
- Desulfitobacterium hafniense (strain Y51): dxr (Q24UG4)
- Desulforamulus reducens (strain ATCC BAA-1160 / DSM 100696 / MI-1) (Desulfotomaculum reducens): dxr (A4J5Y5)
- Desulforudis audaxviator (strain MP104C): dxr (B1I2I8)
- Desulfosudis oleivorans (strain DSM 6200 / JCM 39069 / Hxd3) (Desulfococcus oleovorans): dxr (A8ZTM6)
- Desulfotalea psychrophila (strain LSv54 / DSM 12343): dxr (Q6AP35)
- Ectopseudomonas mendocina (strain ymp) (Pseudomonas mendocina): dxr (A4XWT5)
- Edwardsiella ictaluri (strain 93-146): dxr (C5BHC1)
- Ehrlichia canis (strain Jake): dxr (Q3YRZ5)
- Ehrlichia chaffeensis (strain ATCC CRL-10679 / Arkansas): dxr (Q2GGR4)
- Ehrlichia ruminantium (strain Gardel): dxr (Q5FHA4)
- Ehrlichia ruminantium (strain Welgevonden): dxr (Q5HB55)
- Elusimicrobium minutum (strain Pei191): dxr (B2KCJ9)
- Endomicrobium trichonymphae: dxr (B1H060)
- Erwinia tasmaniensis (strain DSM 17950 / CFBP 7177 / CIP 109463 / NCPPB 4357 / Et1/99): dxr (B2VE12)
- Escherichia coli (strain K12): dxr (P45568)
- Escherichia coli O157:H7: dxr (Q8X8Y1)
- Exiguobacterium artemiae (strain DSM 17290 / CCUG 55495 / CIP 109462 / JCM 13490 / 255-15) (Exiguobacterium sibiricum): dxr (B1YI70)
- Exiguobacterium sp. (strain ATCC BAA-1283 / AT1b): dxr (C4L656)
- Fervidobacterium nodosum (strain ATCC 35602 / DSM 5306 / Rt17-B1): dxr (A7HLL7)
- Francisella tularensis subsp. holarctica (strain FTNF002-00 / FTA): dxr (A7NAP0)
- Francisella tularensis subsp. holarctica (strain LVS): dxr (Q2A4P9)
- Francisella tularensis subsp. holarctica (strain OSU18): dxr (Q0BN25)
- Francisella tularensis subsp. mediasiatica (strain FSC147): dxr (B2SFW7)
- Francisella tularensis subsp. novicida (strain ATCC 15482 / CCUG 33449 / U112): dxr (A0Q7Y5)
- Francisella tularensis subsp. tularensis (strain FSC 198): dxr (Q14G49)
- Francisella tularensis subsp. tularensis (strain SCHU S4 / Schu 4): dxr (Q5NEP6)
- Francisella tularensis subsp. tularensis (strain WY96-3418): dxr (A4IWJ1)
- Fusobacterium nucleatum subsp. nucleatum (strain ATCC 25586 / DSM 15643 / BCRC 10681 / CIP 101130 / JCM 8532 / KCTC 2640 / LMG 13131 / VPI 4355): dxr (Q8R622)
- Geobacillus kaustophilus (strain HTA426): dxr (Q5L0J6)
- Geobacillus sp. (strain WCH70): dxr (C5D9C1)
- Geobacter metallireducens (strain ATCC 53774 / DSM 7210 / GS-15): dxr (Q39W82)
- Geobacter sp. (strain M21): dxr (C6E518)
- Geobacter sulfurreducens (strain ATCC 51573 / DSM 12127 / PCA): dxr (Q74BW4)
- Geotalea daltonii (strain DSM 22248 / JCM 15807 / FRC-32) (Geobacter daltonii): dxr (B9M5C0)
- Geotalea uraniireducens (strain Rf4) (Geobacter uraniireducens): dxr (A5G7W2)
- Gillisella ampelina (strain ATCC BAA-846 / DSM 112012 / S4) (Agrobacterium vitis): dxr (B9JTP4)
- Glaesserella parasuis serovar 5 (strain SH0165) (Haemophilus parasuis): dxr (B8F4X2)
- Gloeobacter violaceus (strain ATCC 29082 / PCC 7421): dxr (Q7NID1)
- Gloeothece citriformis (strain PCC 7424) (Cyanothece sp. (strain PCC 7424)): dxr (B7KAT5)
- Gluconobacter oxydans (strain 621H) (Gluconobacter suboxydans): dxr (Q5FPZ1)
- Haemophilus ducreyi (strain 35000HP / ATCC 700724): dxr (Q7VM27)
- Haemophilus influenzae (strain 86-028NP): dxr (Q4QM93)
- Haemophilus influenzae (strain ATCC 51907 / DSM 11121 / KW20 / Rd): dxr (P44055)
- Haemophilus influenzae (strain PittEE): dxr (A5UDR7)
- Haemophilus influenzae (strain PittGG): dxr (A5UHV9)
- Hahella chejuensis (strain KCTC 2396): dxr (Q2SBQ3)
- Halalkalibacterium halodurans (strain ATCC BAA-125 / DSM 18197 / FERM 7344 / JCM 9153 / C-125) (Bacillus halodurans): dxr (Q9KA69)
- Halothermothrix orenii (strain H 168 / OCM 544 / DSM 9562): dxr (B8CW61)
- Helicobacter hepaticus (strain ATCC 51449 / 3B1): dxr (Q7VIT0)
- Helicobacter pylori (strain ATCC 700392 / 26695) (Campylobacter pylori): dxr (P56139)
- Helicobacter pylori (strain DSM 105292 / G27): dxr (B5Z9Y5)
- Helicobacter pylori (strain HPAG1): dxr (Q1CUT8)
- Helicobacter pylori (strain J99 / ATCC 700824) (Campylobacter pylori J99): dxr (Q9ZML6)
- Helicobacter pylori (strain P12): dxr (B6JKE8)
- Helicobacter pylori (strain Shi470): dxr (B2US45)
- Heliobacterium modesticaldum (strain ATCC 51547 / Ice1): dxr (B0THN7)
- Herminiimonas arsenicoxydans: dxr (A4G4S7)
- Idiomarina loihiensis (strain ATCC BAA-735 / DSM 15497 / L2-TR): dxr (Q5QUF4)
- Jannaschia sp. (strain CCS1): dxr (Q28PJ0)
- Janthinobacterium sp. (strain Marseille) (Minibacterium massiliensis): dxr (A6SZP5)
- Kitasatospora griseola (Streptomyces griseolosporeus): dxr (Q9AJD7)
- Lachnoclostridium phytofermentans (strain ATCC 700394 / DSM 18823 / ISDg) (Clostridium phytofermentans): dxr (A9KMX2)
- Lachnospira eligens (strain ATCC 27750 / DSM 3376 / VPI C15-48 / C15-B4) (Eubacterium eligens): dxr (C4Z5K1)
- Laribacter hongkongensis (strain HLHK9): dxr (C1D9F0)
- Lawsonia intracellularis (strain PHE/MN1-00): dxr (Q1MRD4)
- Leifsonia xyli subsp. xyli (strain CTCB07): dxr (Q6AEY1)
- Leptospira biflexa serovar Patoc (strain Patoc 1 / ATCC 23582 / Paris): dxr (B0SM60)
- Leptospira biflexa serovar Patoc (strain Patoc 1 / Ames): dxr (B0SDN1)
- Leptospira borgpetersenii serovar Hardjo-bovis (strain JB197): dxr (Q04U66)
- Leptospira borgpetersenii serovar Hardjo-bovis (strain L550): dxr (Q053M9)
- Leptospira interrogans serogroup Icterohaemorrhagiae serovar Lai (strain 56601): dxr (Q8F146)
- Leptospira interrogans serogroup Icterohaemorrhagiae serovar copenhageni (strain Fiocruz L1-130): dxr (Q72U08)
- Listeria innocua serovar 6a (strain ATCC BAA-680 / CLIP 11262): dxr (Q92C37)
- Listeria monocytogenes serotype 4a (strain HCC23): dxr (B8DG10)
- Listeria monocytogenes serotype 4b (strain CLIP80459): dxr (C1L2M3)
- Listeria monocytogenes serotype 4b (strain F2365): dxr (Q720A5)
- Listeria monocytogenes serovar 1/2a (strain ATCC BAA-679 / EGD-e): dxr (Q8Y7G4)
- Listeria welshimeri serovar 6b (strain ATCC 35897 / DSM 20650 / CCUG 15529 / CIP 8149 / NCTC 11857 / SLCC 5334 / V8): dxr (A0AIB8)
- Lysinibacillus sphaericus (strain C3-41): dxr (B1HQZ7)
- Macrococcoides caseolyticum (strain JCSC5402) (Macrococcus caseolyticus): dxr (B9EBE2)
- Malacoplasma penetrans (strain HF-2) (Mycoplasma penetrans): dxr (Q8EWQ6)
- Mannheimia succiniciproducens (strain KCTC 0769BP / MBEL55E): dxr (Q65R75)
- Mentha piperita (Peppermint) (Mentha aquatica x Mentha spicata): DXR (Q9XES0)
- Methylobacillus flagellatus (strain ATCC 51484 / DSM 6875 / VKM B-1610 / KT): dxr (Q1H145)
- Methylococcus capsulatus (strain ATCC 33009 / NCIMB 11132 / Bath): dxr (Q60BA4)
- Microcystis aeruginosa (strain NIES-843 / IAM M-2473): dxr (B0JWW6)
- Moorella thermoacetica (strain ATCC 39073 / JCM 9320): dxr (Q2RJN4)
- Mycobacterium avium (strain 104): dxr (A0QJ14)
- Mycobacterium bovis (strain ATCC BAA-935 / AF2122/97): dxr (P64013)
- Mycobacterium bovis (strain BCG / Pasteur 1173P2): dxr (A1KML5)
- Mycobacterium bovis (strain BCG / Tokyo 172 / ATCC 35737 / TMC 1019): dxr (C1AFY6)
- Mycobacterium leprae (strain Br4923): dxr (B8ZRU7)
- Mycobacterium leprae (strain TN): dxr (Q9CBU3)
- Mycobacterium marinum (strain ATCC BAA-535 / M): dxr (B2HJP9)
- Mycobacterium tuberculosis (strain ATCC 25177 / H37Ra): dxr (A5U6M4)
- Mycobacterium tuberculosis (strain ATCC 25618 / H37Rv): dxr (P9WNS1)
- Mycobacterium tuberculosis (strain CDC 1551 / Oshkosh): dxr (P9WNS0)
- Mycobacterium ulcerans (strain Agy99): dxr (A0PQ95)
- Mycolicibacterium paratuberculosis (strain ATCC BAA-968 / K-10) (Mycobacterium paratuberculosis): dxr (Q73VS1)
- Mycolicibacterium smegmatis (strain ATCC 700084 / mc(2)155) (Mycobacterium smegmatis): dxr (A0QVH7)
- Mycoplasmoides gallisepticum (strain R(low / passage 15 / clone 2)) (Mycoplasma gallisepticum): dxr (Q7NC17)
- Nautilia profundicola (strain ATCC BAA-1463 / DSM 18972 / AmH): dxr (B9L7Q2)
- Neisseria gonorrhoeae (strain ATCC 700825 / FA 1090): dxr (Q5F5X0)
- Neisseria meningitidis serogroup A / serotype 4A (strain DSM 15465 / Z2491): dxr (Q9JX33)
- Neisseria meningitidis serogroup B (strain ATCC BAA-335 / MC58): dxr (Q9K1G8)
- Nitratidesulfovibrio vulgaris (strain ATCC 29579 / DSM 644 / CCUG 34227 / NCIMB 8303 / VKM B-1760 / Hildenborough) (Desulfovibrio vulgaris): dxr (Q72DR3)
- Nitratidesulfovibrio vulgaris (strain DP4) (Desulfovibrio vulgaris): dxr (A1VFB6)
- Nitrobacter hamburgensis (strain DSM 10229 / NCIMB 13809 / X14): dxr (Q1QMN1)
- Nitrobacter winogradskyi (strain ATCC 25391 / DSM 10237 / CIP 104748 / NCIMB 11846 / Nb-255): dxr (Q3SRH8)
- Nitrosococcus oceani (strain ATCC 19707 / BCRC 17464 / JCM 30415 / NCIMB 11848 / C-107): dxr (Q3JCW9)
- Nitrosomonas europaea (strain ATCC 19718 / CIP 103999 / KCTC 2705 / NBRC 14298): dxr (Q82U01)
- Nitrosomonas eutropha (strain DSM 101675 / C91 / Nm57): dxr (Q0AEI0)
- Nitrosospira multiformis (strain ATCC 25196 / NCIMB 11849 / C 71): dxr (Q2YBA1)
- Nocardia farcinica (strain IFM 10152): dxr (Q5YS72)
- Nostoc punctiforme (strain ATCC 29133 / PCC 73102): dxr (B2ITX3)
- Nostoc sp. (strain PCC 7120 / SAG 25.82 / UTEX 2576): dxr (Q8YP49)
- Oleidesulfovibrio alaskensis (strain ATCC BAA-1058 / DSM 17464 / G20) (Desulfovibrio alaskensis): dxr (Q313H2)
- Origanum vulgare (Wild marjoram): DXR (H8ZW44)
- Oryza sativa subsp. japonica (Rice): DXR (Q8W250)
- Paenarthrobacter aurescens (strain TC1): dxr (A1R4Z8)
- Paraburkholderia phymatum (strain DSM 17167 / CIP 108236 / LMG 21445 / STM815) (Burkholderia phymatum): dxr (B2JIC0)
- Paraburkholderia phytofirmans (strain DSM 17436 / LMG 22146 / PsJN) (Burkholderia phytofirmans): dxr (B2T5I8)
- Paraburkholderia xenovorans (strain LB400): dxr (Q13XC2)
- Paracoccus denitrificans (strain Pd 1222): dxr (A1B969)
- Parasynechococcus marenigrum (strain WH8102): dxr (Q7U8C3)
- Pasteurella multocida (strain Pm70): dxr (P57985)
- Pectobacterium atrosepticum (strain SCRI 1043 / ATCC BAA-672) (Erwinia carotovora subsp. atroseptica): dxr (Q6D8D9)
- Pectobacterium carotovorum subsp. carotovorum (strain PC1): dxr (C6DAI7)
- Pelagibacter ubique (strain HTCC1062): dxr (Q4FM64)
- Pelobacter propionicus (strain DSM 2379 / NBRC 103807 / OttBd1): dxr (A1AQN8)
- Pelodictyon phaeoclathratiforme (strain DSM 5477 / BU-1): dxr (B4SAR7)
- Pelotomaculum thermopropionicum (strain DSM 13744 / JCM 10971 / SI): dxr (A5D2U3)
- Persephonella marina (strain DSM 14350 / EX-H1): dxr (C0QTC4)
- Phocaeicola vulgatus (strain ATCC 8482 / DSM 1447 / JCM 5826 / CCUG 4940 / NBRC 14291 / NCTC 11154) (Bacteroides vulgatus): dxr (A6L0W8)
- Photobacterium profundum (strain SS9): dxr (Q6LN30)
- Photorhabdus laumondii subsp. laumondii (strain DSM 15139 / CIP 105565 / TT01) (Photorhabdus luminescens subsp. laumondii): dxr (Q7N8P3)
- Plasmodium falciparum (isolate 3D7): DXR (Q8IKG4)
- Plasmodium falciparum (isolate HB3): DXR (O96693)
- Porphyromonas gingivalis (strain ATCC 33277 / DSM 20709 / CIP 103683 / JCM 12257 / NCTC 11834 / 2561): dxr (B2RJX5)
- Porphyromonas gingivalis (strain ATCC BAA-308 / W83): dxr (Q7MUW3)
- Prochlorococcus marinus (strain MIT 9312): dxr (Q319Z8)
- Prochlorococcus marinus (strain MIT 9313): dxr (Q7V6J8)
- Prochlorococcus marinus (strain MIT 9515): dxr (A2BXK2)
- Prochlorococcus marinus (strain NATL1A): dxr (A2C3T8)
- Prochlorococcus marinus (strain NATL2A): dxr (Q46JT6)
- Prochlorococcus marinus (strain SARG / CCMP1375 / SS120): dxr (Q7VB62)
- Prochlorococcus marinus subsp. pastoris (strain CCMP1986 / NIES-2087 / MED4): dxr (Q7V0W0)
- Prosthecochloris aestuarii (strain DSM 271 / SK 413): dxr (B4S387)
- Proteus mirabilis (strain HI4320): dxr (B4F2C9)
- Protochlamydia amoebophila (strain UWE25): dxr (Q6MEL5)
- Pseudarthrobacter chlorophenolicus (strain ATCC 700700 / DSM 12829 / CIP 107037 / JCM 12360 / KCTC 9906 / NCIMB 13794 / A6) (Arthrobacter chlorophenolicus): dxr (B8HFR2)
- Pseudomonas aeruginosa (strain ATCC 15692 / DSM 22644 / CIP 104116 / JCM 14847 / LMG 12228 / 1C / PRS 101 / PAO1): dxr (Q9KGU6)
- Pseudomonas aeruginosa (strain LESB58): dxr (B7V7G3)
- Pseudomonas aeruginosa (strain UCBPP-PA14): dxr (Q02RC2)
- Pseudomonas fluorescens (strain ATCC BAA-477 / NRRL B-23932 / Pf-5): dxr (Q4KHH0)
- Pseudomonas fluorescens (strain Pf0-1): dxr (Q3KHA6)
- Pseudomonas fluorescens (strain SBW25): dxr (C3K601)
- Pseudomonas paraeruginosa (strain DSM 24068 / PA7) (Pseudomonas aeruginosa (strain PA7)): dxr (A6V1D8)
- Pseudomonas putida (strain ATCC 47054 / DSM 6125 / CFBP 8728 / NCIMB 11950 / KT2440): dxr (Q88MH4)
- Pseudomonas putida (strain ATCC 700007 / DSM 6899 / JCM 31910 / BCRC 17059 / LMG 24140 / F1): dxr (A5W844)
- Pseudomonas putida (strain GB-1): dxr (B0KSA5)
- Pseudomonas putida (strain W619): dxr (B1JBQ4)
- Pseudomonas savastanoi pv. phaseolicola (strain 1448A / Race 6) (Pseudomonas syringae pv. phaseolicola (strain 1448A / Race 6)): dxr (Q48F65)
- Pseudomonas syringae pv. syringae (strain B728a): dxr (Q4ZWS2)
- Pseudomonas syringae pv. tomato (strain ATCC BAA-871 / DC3000): dxr (Q886N7)
- Pseudothermotoga lettingae (strain ATCC BAA-301 / DSM 14385 / NBRC 107922 / TMO) (Thermotoga lettingae): dxr (A8F4Z0)
- Psychrobacter arcticus (strain DSM 17307 / VKM B-2377 / 273-4): dxr (Q4FRH9)
- Psychrobacter cryohalolentis (strain ATCC BAA-1226 / DSM 17306 / VKM B-2378 / K5): dxr (Q1QA16)
- Psychrobacter sp. (strain PRwf-1): dxr (A5WGE7)
- Psychromonas ingrahamii (strain DSM 17664 / CCUG 51855 / 37): dxr (A1SYV7)
- Ralstonia nicotianae (strain ATCC BAA-1114 / GMI1000) (Ralstonia solanacearum): dxr (Q8XZI5)
- Ralstonia pickettii (strain 12J): dxr (B2UB12)
- Rhizobium etli (strain ATCC 51251 / DSM 11541 / JCM 21823 / NBRC 15573 / CFN 42): dxr (Q2K3K0)
- Rhizobium etli (strain CIAT 652): dxr (B3PQ37)
- Rhizobium johnstonii (strain DSM 114642 / LMG 32736 / 3841) (Rhizobium leguminosarum bv. viciae): dxr (Q1MB26)
- Rhizobium meliloti (strain 1021) (Ensifer meliloti) (Sinorhizobium meliloti): dxr (Q92LP6)
- Rhizobium rhizogenes (strain K84 / ATCC BAA-868) (Agrobacterium radiobacter): dxr (B9JBW0)
- Rhodococcus jostii (strain RHA1): dxr (Q0S275)
- Rhodopirellula baltica (strain DSM 10527 / NCIMB 13988 / SH1): dxr (Q7URM5)
- Rhodopseudomonas palustris (strain ATCC BAA-98 / CGA009): dxr (Q6N5Q6)
- Rhodopseudomonas palustris (strain BisA53): dxr (Q07NI7)
- Rhodopseudomonas palustris (strain BisB18): dxr (Q215E3)
- Rhodopseudomonas palustris (strain BisB5): dxr (Q136B0)
- Rhodopseudomonas palustris (strain HaA2): dxr (Q2IW86)
- Rhodopseudomonas palustris (strain TIE-1): dxr (B3Q7J8)
- Rhodospirillum centenum (strain ATCC 51521 / SW): dxr (B6ISU5)
- Rippkaea orientalis (strain PCC 8801 / RF-1) (Cyanothece sp. (strain PCC 8801)): dxr (B7K5G6)
- Ruegeria pomeroyi (strain ATCC 700808 / DSM 15171 / DSS-3) (Silicibacter pomeroyi): dxr (Q5LSU9)
- Ruegeria sp. (strain TM1040) (Silicibacter sp.): dxr (Q1GGS3)
- Ruminiclostridium cellulolyticum (strain ATCC 35319 / DSM 5812 / JCM 6584 / H10) (Clostridium cellulolyticum): dxr (B8I6D9)
- Ruthia magnifica subsp. Calyptogena magnifica: dxr (A1AV71)
- Saccharophagus degradans (strain 2-40 / ATCC 43961 / DSM 17024): dxr (Q21HH8)
- Salmonella choleraesuis (strain SC-B67): dxr (Q57T35)
- Salmonella paratyphi A (strain ATCC 9150 / SARB42): dxr (Q5PD59)
- Salmonella typhi: dxr (Q8Z9A6)
- Salmonella typhimurium (strain LT2 / SGSC1412 / ATCC 700720): dxr (Q8ZRP3)
- Serratia proteamaculans (strain 568): dxr (A8GIE2)
- Shewanella amazonensis (strain ATCC BAA-1098 / SB2B): dxr (A1S4P6)
- Shewanella baltica (strain OS155 / ATCC BAA-1091): dxr (A3D2L1)
- Shewanella baltica (strain OS195): dxr (A9KUL1)
- Shewanella baltica (strain OS223): dxr (B8E7R0)
- Shewanella frigidimarina (strain NCIMB 400): dxr (Q085D6)
- Shewanella halifaxensis (strain HAW-EB4): dxr (B0TP77)
- Shewanella loihica (strain ATCC BAA-1088 / PV-4): dxr (A3QG97)
- Shewanella oneidensis (strain ATCC 700550 / JCM 31522 / CIP 106686 / LMG 19005 / NCIMB 14063 / MR-1): dxr (Q8EGG9)
- Shewanella pealeana (strain ATCC 700345 / ANG-SQ1): dxr (A8H6L0)
- Shewanella piezotolerans (strain WP3 / JCM 13877): dxr (B8CQ79)
- Shewanella sediminis (strain HAW-EB3): dxr (A8FY36)
- Shewanella sp. (strain ANA-3): dxr (A0KZ17)
- Shewanella sp. (strain MR-4): dxr (Q0HGW1)
- Shewanella sp. (strain MR-7): dxr (Q0HT68)
- Shewanella woodyi (strain ATCC 51908 / MS32): dxr (B1KNT7)
- Shigella flexneri: dxr (Q83MD3)
- Shouchella clausii (strain KSM-K16) (Alkalihalobacillus clausii): dxr (Q5WFT4)
- Sinorhizobium fredii (strain NBRC 101917 / NGR234): dxr (C3M9M8)
- Sinorhizobium medicae (strain WSM419) (Ensifer medicae): dxr (A6UDH9)
- Sodalis glossinidius (strain morsitans): dxr (Q2NRL1)
- Solibacter usitatus (strain Ellin6076): dxr (Q01QM3)
- Streptomyces avermitilis (strain ATCC 31267 / DSM 46492 / JCM 5070 / NBRC 14893 / NCIMB 12804 / NRRL 8165 / MA-4680): dxr (Q82K41)
- Streptomyces coelicolor (strain ATCC BAA-471 / A3(2) / M145): dxr (Q9KYS1)
- Stutzerimonas stutzeri (strain A1501) (Pseudomonas stutzeri): dxr (A4VJS7)
- Sulfurihydrogenibium sp. (strain YO3AOP1): dxr (B2V847)
- Symbiobacterium thermophilum (strain DSM 24528 / JCM 14929 / IAM 14863 / T): dxr (Q67PA9)
- Synechococcus elongatus (strain ATCC 33912 / PCC 7942 / FACHB-805) (Anacystis nidulans R2): dxr (Q31N26)
- Synechococcus sp. (strain ATCC 27144 / PCC 6301 / SAUG 1402/1) (Anacystis nidulans): dxr (Q9RCT1)
- Synechococcus sp. (strain CC9311): dxr (Q0IBN9)
- Synechococcus sp. (strain CC9605): dxr (Q3AI71)
- Synechococcus sp. (strain CC9902): dxr (Q3AZ20)
- Synechococcus sp. (strain JA-2-3B'a(2-13)) (Cyanobacteria bacterium Yellowstone B-Prime): dxr (Q2JM39)
- Synechococcus sp. (strain JA-3-3Ab) (Cyanobacteria bacterium Yellowstone A-Prime): dxr (Q2JXQ9)
- Synechocystis sp. (strain ATCC 27184 / PCC 6803 / Kazusa): dxr (Q55663)
- Thermoanaerobacter pseudethanolicus (strain ATCC 33223 / 39E) (Clostridium thermohydrosulfuricum): dxr (B0K9Q9)
- Thermoanaerobacter sp. (strain X514): dxr (B0K1E5)
- Thermodesulfovibrio yellowstonii (strain ATCC 51303 / DSM 11347 / YP87): dxr (B5YI09)
- Thermomicrobium roseum (strain ATCC 27502 / DSM 5159 / P-2): dxr (B9L006)
- Thermosynechococcus vestitus (strain NIES-2133 / IAM M-273 / BP-1): dxr (Q8DK30)
- Thermotoga maritima (strain ATCC 43589 / DSM 3109 / JCM 10099 / NBRC 100826 / MSB8): dxr (Q9WZZ1)
- Thermotoga neapolitana (strain ATCC 49049 / DSM 4359 / NBRC 107923 / NS-E): dxr (B9KA80)
- Thermotoga petrophila (strain ATCC BAA-488 / DSM 13995 / JCM 10881 / RKU-1): dxr (A5IIP4)
- Thermus thermophilus (strain ATCC 27634 / DSM 579 / HB8): dxr (Q5SJZ6)
- Thermus thermophilus (strain ATCC BAA-163 / DSM 7039 / HB27): dxr (Q72KE2)
- Thymus vulgaris (Thyme): DXR (A0A1U9X9N3)
- Tolumonas auensis (strain DSM 9187 / NBRC 110442 / TA 4): dxr (C4L858)
- Treponema denticola (strain ATCC 35405 / DSM 14222 / CIP 103919 / JCM 8153 / KCTC 15104): dxr (Q73K78)
- Treponema pallidum (strain DSM 117211 / Nichols): dxr (O83610)
- Trichlorobacter lovleyi (strain ATCC BAA-1151 / DSM 17278 / SZ) (Geobacter lovleyi): dxr (B3E7B0)
- Trichormus variabilis (strain ATCC 29413 / PCC 7937) (Anabaena variabilis): dxr (Q3MDL2)
- Tropheryma whipplei (strain TW08/27) (Whipple's bacillus): dxr (Q83IC8)
- Tropheryma whipplei (strain Twist) (Whipple's bacillus): dxr (Q83GY8)
- Vesicomyosocius okutanii subsp. Calyptogena okutanii (strain HA): dxr (A5CY29)
- Vibrio campbellii (strain ATCC BAA-1116): dxr (A7MXZ4)
- Vibrio cholerae serotype O1 (strain ATCC 39315 / El Tor Inaba N16961): dxr (Q9KPV8)
- Vibrio cholerae serotype O1 (strain ATCC 39541 / Classical Ogawa 395 / O395): dxr (A5F615)
- Vibrio cholerae serotype O1 (strain M66-2): dxr (C3LQ26)
- Vibrio parahaemolyticus serotype O3:K6 (strain RIMD 2210633): dxr (Q87ME3)
- Vibrio vulnificus (strain CMCP6): dxr (Q8DBF5)
- Vibrio vulnificus (strain YJ016): dxr (Q7MIG6)
- Wigglesworthia glossinidia brevipalpis: dxr (Q8D2G6)
- Wolbachia pipientis subsp. Culex pipiens (strain wPip): dxr (B3CN89)
- Wolbachia pipientis wMel: dxr (Q73GG3)
- Wolbachia sp. subsp. Brugia malayi (strain TRS): dxr (Q5GTA4)
- Wolbachia sp. subsp. Drosophila simulans (strain wRi): dxr (C0R414)
- Wolinella succinogenes (strain ATCC 29543 / DSM 1740 / CCUG 13145 / JCM 31913 / LMG 7466 / NCTC 11488 / FDC 602W) (Vibrio succinogenes): dxr (Q7M9M7)
- Xanthomonas campestris pv. campestris (strain 8004): dxr (Q4USQ4)
- Xanthomonas campestris pv. campestris (strain ATCC 33913 / DSM 3586 / NCPPB 528 / LMG 568 / P 25): dxr (Q8PAV9)
- Xanthomonas campestris pv. campestris (strain B100): dxr (B0RW72)
- Xanthomonas citri pv. citri (strain 306): dxr (Q8PML1)
- Xanthomonas euvesicatoria pv. vesicatoria (strain 85-10) (Xanthomonas campestris pv. vesicatoria): dxr (Q3BVL0)
- Xanthomonas oryzae pv. oryzae (strain KACC10331 / KXO85): dxr (Q5H1E7)
- Xanthomonas oryzae pv. oryzae (strain MAFF 311018): dxr (Q2P4B2)
- Xanthomonas oryzae pv. oryzae (strain PXO99A): dxr (B2SR05)
- Xylella fastidiosa (strain 9a5c): dxr (Q9PEI0)
- Xylella fastidiosa (strain M12): dxr (B0U242)
- Xylella fastidiosa (strain M23): dxr (B2I7P4)
- Xylella fastidiosa (strain Temecula1 / ATCC 700964): dxr (Q87EH9)
- Yersinia enterocolitica serotype O:8 / biotype 1B (strain NCTC 13174 / 8081): dxr (A1JP78)
- Yersinia pestis: dxr (Q8ZH62)
- Yersinia pestis (strain Pestoides F): dxr (A4TL87)
- Yersinia pestis bv. Antiqua (strain Angola): dxr (A9R392)
- Yersinia pestis bv. Antiqua (strain Antiqua): dxr (Q1CAN0)
- Yersinia pestis bv. Antiqua (strain Nepal516): dxr (Q1CFF1)
- Yersinia pseudotuberculosis serotype I (strain IP32953): dxr (Q667J3)
- Yersinia pseudotuberculosis serotype IB (strain PB1/+): dxr (B2JZ30)
- Yersinia pseudotuberculosis serotype O:1b (strain IP 31758): dxr (A7FFH3)
- Yersinia pseudotuberculosis serotype O:3 (strain YPIII): dxr (B1JQG4)
- Zymomonas mobilis subsp. mobilis (strain ATCC 31821 / ZM4 / CP4): dxr (Q9X5F2)
